SynGO synapse annotation of Atp6v0e2
Organism: Mus musculus
Type: Gene Ontology causal activity model
Rationale: This annotation is part of a systematic annotation of all synaptic vesicle V-ATPases. Rationale: The luminal V-ATPase is known to be present in the membrane of synaptic vesicles where it drives the import of neurotransmitter molecules via a range of antiporter protein complexes (PMID:28383767). The mammalian V-ATPases consists of a peripheral V1 domain and an integral V0 domain that together play a role in synaptic vesicle proton loading (PMID: 16524922, 32165585). The V1 domain is known to be involved in ATP hydrolysis while the V0 domain is known to be involved in proton translocation across the synaptic vesicle membrane. The annotated paper explores the role of V-ATPase in synaptic vesicle proton loading with regards to synaptic vesicle endo/exocytosis. Figure 1B: V-ATPase tagged subunits expressed in hippocampal neurons shows a punctate fluorescent pattern and colocalises with presynaptic marker Synaptobrevin2-pHluorin (Syb2-pHl) indicating a localisation in presynaptic boutons. Figure 4A and S4: Fluorescence recovery curves of GFP-V1B2 show a decrease in ampltidue in silence conditions (0 mM Ca2+, 1 mM TTX) compared to a depolarised condition (45 mM K+). Similar profiles were observed for subunits GFP-V1A and GFP-V1H. Upon lumenal pH neutralisation (NH4Cl) and alkalinization (FCCP) conditions, fluorescence recovery of GFP-V1B2 is almost completely abolished indicating a crucial role of intravesicular pH as a regulator of V-ATPase assembly at presynaptic boutons. Figure 5A-C: A significant decrease in cumulative exocytosis amplitude is observed in the presence of SaliPhe (70% for V0c-pHl and 65% for Syb2-pHl) indicating that pharmocologically locking the assembly of V-ATPase leads to a decline in release. Figure 7E: Schematic depicts the role of V-ATPase assembly/disassembly in NT uptake coupled to the SV exo/endocytosis cycle.". Experimental description: Dissociated hippocampal cultures from postnatal day 0

Annotated activities:
1. activity of Atp6v0e2 [cell-based assay, fluorescence recovery after photobleaching, over expression analysis, pharmacological assay: PMID 28793259]
   part of: synaptic vesicle lumen acidification (occurs in hippocampal formation) [PMID 28793259]

Gene products: Atp6v0e2